Possible Homo sapiens genes, matched automatically to the figure's text: ACTC1, ACTG1, ACTG2, ACTB, LPA, ACTA1, SRF, ACTA2

Caption: LPA-LPA1signaling contributes to the development of renal fibrosis through interactions between tubular epithelial cells and fibroblasts, in which LPA-LPA1signaling stimulates tubular epithelial cells to produce CTGF through a Gα12/13-Rho-ROCK-MRTF-SRF pathway, and this tubular epithelial cell-derived CTGF in turn induces fibroblast proliferation and αSMA expression.
Paper: Lysophosphatidic acid signaling through its receptor initiates pro-fibrotic epithelial cell fibroblast communication mediated by epithelial cell derived connective tissue growth factor. Norihiko Sakai, et al. Kidney Int. ;91(3):628-641. PMC5313343, F11
Pathway figure: Lysophosphatidic acid signaling through its receptor initiates pro-fibrotic epithelial cell fibroblast communication mediated by epithelial cell derived connective tissue growth factor
